Compound: 9E-Heptadecenoic acid
KEGG compound C16536
Also called: (E)-Heptadec-9-enoic acid

[Properties]
- Formula: C17H32O2
- Exact mass: 268.2402
- Mol weight: 268.4348

[Classification]
- Lipids > FA  Fatty acyls > FA01 Fatty Acids and Conjugates > FA0103 Unsaturated fatty acids > Monounsaturated fatty acids

[Cross-references]
- PubChem: 51090865
- ChEBI: 80550
- LIPIDMAPS: LMFA01030289
- NIKKAJI: J2.803.679E
